MNXR148463: S-adenosyl-L-methionine:histone-L-lysine N6-methyltransferase

Reaction: S-adenosyl-L-homocysteine + Histone N6-methyl-L-lysine + H(+) = S-adenosyl-L-methionine + Histone-L-lysine
Mass and charge balanced.

The same reaction in each source database:
- KEGG R03938 (S-adenosyl-L-methionine:histone-L-lysine N6-methyltransferase): S-Adenosyl-L-methionine + Histone-L-lysine <=> S-Adenosyl-L-homocysteine + Histone N6-methyl-L-lysine
